A drug

## Properties
  Formula: C17H21NO3. HCl
  Exact mass: 323.1288
  Mol weight: 323.81

## Efficacy
  Tocolytic, beta2-Adrenergic receptor agonist

## Targets
  ADRB2

## Pathways of the targets
  Calcium signaling pathway (hsa04020)
  cAMP signaling pathway (hsa04024)
  Neuroactive ligand-receptor interaction (hsa04080)

## Class
  Cardiovascular agent
  DG01456  Adrenergic receptor agonist
  DG01455  beta-Adrenergic receptor agonist
  DG01452  beta2-Adrenergic receptor agonist

The drug described above: Ritodrine hydrochloride (JP18/USP)
KEGG drug D01263
Also called: Yutopar (TN)

## Classification
  Anatomical Therapeutic Chemical (ATC) classification > G GENITO URINARY SYSTEM AND SEX HORMONES > G02 OTHER GYNECOLOGICALS > G02C OTHER GYNECOLOGICALS > G02CA Sympathomimetics, labour repressants > G02CA01 Ritodrine
  Therapeutic category of drugs in Japan > 2  Agents affecting individual organs > 25  Urogenital and anal organ agents > 259  Miscellaneous > 2590  Miscellaneous
  Drug groups > Cardiovascular agent > DG01456  Adrenergic receptor agonist > DG01455  beta-Adrenergic receptor agonist > DG01452  beta2-Adrenergic receptor agonist > DG00450  Ritodrine
  Target-based classification of drugs > G Protein-coupled receptors > Rhodopsin family > Adrenaline > ADRB2
  Drugs listed in the Japanese Pharmacopoeia > Chemicals

## Comment
  Therapeutic category: 2590
  ATC code: G02CA01
  Chemical structure group: DG00450
  Product (DG00450): D01263<JP>

## Cross-references
  CAS: 23239-51-2
  PubChem: 7848326
  ChEBI: 32102
  LigandBox: D01263
  NIKKAJI: J364.816H
